EC 1.2.4.1, pyruvate dehydrogenase (acetyl-transferring) (SABIO-RK enzyme)
Other names: pyruvate:[dihydrolipoyllysine-residue acetyltransferase]-lipoyllysine 2-oxidoreductase (decarboxylating, acceptor-acetylating); MtPDC (mitochondrial pyruvate dehydogenase complex); pyruvate decarboxylase; pyruvate dehydrogenase; pyruvate dehydrogenase (lipoamide); pyruvate dehydrogenase complex; pyruvate:lipoamide 2-oxidoreductase (decarboxylating and acceptor-acetylating); pyruvic acid dehydrogenase; pyruvic dehydrogenase
Class: Oxidoreductases > Acting on the aldehyde or oxo group of donors > With a disulfide as acceptor

Reactions measured:
- Pyruvate + Lipoamide <-> CO2 + S-Acetyldihydrolipoamide
- Pyruvate + NAD+ + Coenzyme A <-> NADH + H+ + CO2 + Acetyl-CoA
- Lipoamide + 2-(alpha-Hydroxyethyl)thiamine diphosphate <-> Thiamine diphosphate + S-Acetyldihydrolipoamide
- CO2 + 2-(alpha-Hydroxyethyl)thiamine diphosphate <-> Pyruvate + Thiamine diphosphate
- Pyruvate + 2,6-Dichloroindophenol <-> CO2 + Acetaldehyde + Reduced 2,6-dichlorophenolindophenol
- Thiamine 2-thiazolone diphosphate + PDHc E1 <-> Enzyme-inhibitor complex
- PDHc E1 + Thiamine 2-thiothiazolone pyrophosphate <-> Enzyme-inhibitor complex
- Thiamine diphosphate + PDHc E1 <-> Enzyme-ligand complex
- Pyruvate + H2O + 2 Hexacyanoferrate(III) <-> 2 H+ + CO2 + Acetate + 2 Hexacyanoferrate(II)
- H2O + 2-Oxobutyrate + 2 Hexacyanoferrate(III) <-> 2 H+ + CO2 + Propanoate + 2 Hexacyanoferrate(II)
- H2O + 4-Methyl-2-oxopentanoate + 2 Hexacyanoferrate(III) <-> 2 H+ + CO2 + 2 Hexacyanoferrate(II) + Isovaleric acid